MNXR121351: reaction in the MetaNetX namespace

Reaction: 1,2-diacyl-3-O-[6-O-(sn-glycerol phospho)-(beta-D-glucopyranosyl-(1->6)-O-beta-D-glucopyranosyl)]-sn-glycerol (MNXM164018) + H(+) (MNXM1) + a 1,2-diacyl-sn-glycerol (MNXM738562) = phosphatidylglycerol 12:0 (MNXM730279) + a 1,2-diacyl-3-O-[beta-D-glucopyranosyl-(1->6)-O-beta-D-glucopyranosyl]-sn-glycerol (MNXM732842)
Mass and charge balanced.
Compounds:
- 1,2-diacyl-3-O-[6-O-(sn-glycerol phospho)-(beta-D-glucopyranosyl-(1->6)-O-beta-D-glucopyranosyl)]-sn-glycerol (MNXM164018; metacycM:Gro-P-Glc2-DAG), C20H32O20P*2, charge -1, SMILES [*]C(=O)OC[C@H](CO[C@@H]1O[C@H](CO[C@@H]2O[C@H](COP(=O)([O-])OC[C@H](O)CO)[C@@H](O)[C@H](O)[C@H]2O)[C@@H](O)[C@H](O)[C@H]1O)OC([*])=O
- H(+) (MNXM1; mnx:PROTON), H, charge 1, SMILES [H+]
- a 1,2-diacyl-sn-glycerol (MNXM738562; metacycM:DIACYLGLYCEROL), C5H6O5*2, charge 0, SMILES [*]C(=O)OC[C@H](CO)OC([*])=O
- phosphatidylglycerol 12:0 (MNXM730279; chebi:73879), C8H13O10P*2, charge 0, SMILES [*]C(=O)OC[C@H](COP(=O)(O)OC[C@@H](O)CO)OC([*])=O
- a 1,2-diacyl-3-O-[beta-D-glucopyranosyl-(1->6)-O-beta-D-glucopyranosyl]-sn-glycerol (MNXM732842; metacycM:diacyl-3-O-glucl-1-6-gluc-sn-glycerol), C17H26O15*2, charge 0, SMILES [*]C(=O)OC[C@H](CO[C@@H]1O[C@H](CO[C@@H]2O[C@H](CO)[C@@H](O)[C@H](O)[C@H]2O)[C@@H](O)[C@H](O)[C@H]1O)OC([*])=O
EC numbers: 2.7.8.M3

The same reaction in each source database:
- MetaCyc RXN-18035: a phosphatidylglycerol + a 1,2-diacyl-3-O-[beta-D-glucopyranosyl-(1->6)-O-beta-D-glucopyranosyl]-sn-glycerol => 1,2-diacyl-3-O-[6-O-(sn-glycerol phospho)-(beta-D-glucopyranosyl-(1->6)-O-beta-D-glucopyranosyl)]-sn-glycerol + a 1,2-diacyl-sn-glycerol
